tetradecanal (cpd15642) in ModelSEED biochemistry

formula C14H28O, charge 0, mass 212.0; SMILES CCCCCCCCCCCCCC=O; InChIKey UHUFTBALEZWWIH-UHFFFAOYSA-N

Synonyms: 1-tetradecanal; CH3(CH2)12CHO; myristaldehyde; myristic aldehyde; myristylaldehyde; n-C13H27CHO; n-tetradecanal; n-tetradecyl aldehyde

MetaCyc CPD-7886; ChEBI 84067

Formed in:
- O2 + 1-tetradecanol => H2O2 + tetradecanal (rxn19106)
- NADP + 1-tetradecanol <=> NADPH + H+ + tetradecanal (rxn36137, EC 1.1.1.71)
- NAD + 1-tetradecanol <=> NADH + H+ + tetradecanal (rxn36138, EC 1.1.1.71)
Consumed in:
- H2O + NAD + tetradecanal => NADH + 2 H+ + Myristic acid (rxn09960, EC 1.2.1.5)
- H2O + NADP + tetradecanal => NADPH + 2 H+ + Myristic acid (rxn36531, EC 1.2.1.5)
- H2O + NADP + tetradecanal <=> NADPH + 6 H+ + 3,5-tetradecadienoate (rxn36558, EC 1.2.1.5)
- H2O + NAD + tetradecanal <=> NADH + 6 H+ + 3,5-tetradecadienoate (rxn36559, EC 1.2.1.5)
- H+ + tetradecanal <=> CO + Tridecane (rxn37844)